TCH4
Organism: Arabidopsis thaliana

Receptors in cell-cell communication lists:
- RGS1 (Regulator of G protein signaling 1): listed by PlantPhoneDB; from BIOGRID